Reaction: GTP:oxaloacetate carboxy-lyase (adding GTP;phosphoenolpyruvate-forming)
KEGG reaction R00431
Also called: GTP:oxaloacetate carboxy-lyase (transphosphorylating)

Equation:
GTP + Oxaloacetate <=> GDP + Phosphoenolpyruvate + CO2

Compounds:
- CO2 (C00011, CO2)
- GDP (C00035, C10H15N5O11P2)
- Oxaloacetate (C00036, C4H4O5)
- GTP (C00044, C10H16N5O14P3)
- Phosphoenolpyruvate (C00074, C3H5O6P)

Substrate-product pairs:
- GDP / GTP (RC00002)
- Oxaloacetate / Phosphoenolpyruvate (RC02741)

Pathways:
- Glycolysis / Gluconeogenesis (map00010)
- Citrate cycle (TCA cycle) (map00020)
- Pyruvate metabolism (map00620)
- Metabolic pathways (map01100)
- Biosynthesis of secondary metabolites (map01110)
- Microbial metabolism in diverse environments (map01120)

Modules:
- Gluconeogenesis, oxaloacetate => fructose-6P (M00003)

Enzymes:
- phosphoenolpyruvate carboxykinase (GTP) (EC 4.1.1.32)

Orthologs:
- phosphoenolpyruvate carboxykinase (GTP) (pckA, PCK, K01596): human PCK1, PCK2

Cross-references:
- RHEA: 10391
